MNXR198165: ATP:L-xylulose 5-phosphotransferase

Reaction: L-xylulose 5-phosphate (MNXM1238) + H(+) (MNXM1) + ADP (MNXM40333) = Lyxulose (MNXM1371094) + ATP (MNXM3)
Mass and charge balanced.
Compounds:
- L-xylulose 5-phosphate (MNXM1238; chebi:57829), C5H9O8P, charge -2, SMILES O=C(CO)[C@H](O)[C@@H](O)COP(=O)([O-])[O-]
- H(+) (MNXM1; mnx:PROTON), H, charge 1, SMILES [H+]
- ADP (MNXM40333; chebi:456216), C10H12N5O10P2, charge -3, SMILES NC1=NC=NC2=C1N=CN2[C@@H]1O[C@H](COP(=O)([O-])OP(=O)([O-])[O-])[C@@H](O)[C@H]1O
- Lyxulose (MNXM1371094; chebi:165240), C5H10O5, charge 0, SMILES OCC1(O)OC[C@H](O)[C@H]1O
- ATP (MNXM3; chebi:30616), C10H12N5O13P3, charge -4, SMILES NC1=NC=NC2=C1N=CN2[C@@H]1O[C@H](COP(=O)([O-])OP(=O)([O-])OP(=O)([O-])[O-])[C@@H](O)[C@H]1O
EC numbers: 2.7.1.53 (L-xylulokinase)

The same reaction in each source database:
- KEGG R01901 (ATP:L-xylulose 5-phosphotransferase): ATP + L-Xylulose <=> ADP + L-Xylulose 5-phosphate
- ModelSEED rxn01389 (ATP:L-xylulose 5-phosphotransferase; L-xylulokinase; L-xylulokinase (phosphorylating); R01901): ATP + L-Lyxulose = ADP + H+ + L-Xylulose 5-phosphate
